RHEA:20944: caffeine synthase

Enzyme classification: EC 2.1.1.160, caffeine synthase
Equation: theobromine + S-adenosyl-L-methionine = caffeine + S-adenosyl-L-homocysteine + H(+)
Left side:
- theobromine: CHEBI:28946; formula C7H8N4O2, charge 0; SMILES Cn1cnc2c1c(=O)[nH]c(=O)n2C
- S-adenosyl-L-methionine [S-adenosyl-L-methionine zwitterion]: CHEBI:59789; formula C15H23N6O5S, charge 1; SMILES C[S+](CC[C@H]([NH3+])C(=O)[O-])C[C@H]1O[C@@H](n2cnc3c(N)ncnc32)[C@H](O)[C@@H]1O
Right side:
- caffeine: CHEBI:27732; formula C8H10N4O2, charge 0; SMILES Cn1c(=O)c2c(ncn2C)n(C)c1=O
- S-adenosyl-L-homocysteine [S-adenosyl-L-homocysteine zwitterion]: CHEBI:57856; formula C14H20N6O5S, charge 0; SMILES Nc1ncnc2c1ncn2[C@@H]1O[C@H](CSCC[C@H]([NH3+])C(=O)[O-])[C@@H](O)[C@H]1O
- H(+) [hydron]: CHEBI:15378; formula H, charge 1; SMILES [H+]
Reaction SMILES (left to right): CN1C=NC2=C1C(=O)NC(=O)N2C.C[S+](CC[C@H]([NH3+])C(=O)[O-])C[C@H]1O[C@@H](N2C=NC3=C2N=CN=C3N)[C@H](O)[C@@H]1O>>CN1C=NC2=C1C(=O)N(C)C(=O)N2C.NC1=NC=NC2=C1N=CN2[C@@H]1O[C@H](CSCC[C@H]([NH3+])C(=O)[O-])[C@@H](O)[C@H]1O.[H+]
Status: approved, chemically balanced.
Gene Ontology function: GO:0102741 caffeine synthase activity
Cross-references: MetaCyc RXN-7599; KEGG R07920

Enzymes curated in Swiss-Prot (10 proteins, 7 organisms):
- Camellia crassicolumna (Evergreen tea): TCS1F, Caffeine synthase 1 (A0A0S2PM92; physiological direction left-to-right; experimental; PMID:26773541)
- Camellia irrawadiensis (Burmese tea): ICS1, 7-methylxanthine methyltransferase ICS1 (Q2HXL9; physiological direction left-to-right; experimental; PMID:16333668)
- Camellia sinensis (Tea plant) (Thea sinensis): TCS1E, Caffeine synthase 3 (A0A0S2PM82; physiological direction left-to-right; experimental; PMID:26773541); TCS2, Probable caffeine synthase 2 (Q68CM3; physiological direction left-to-right; by similarity); TCS1, 3,7-dimethylxanthine N-methyltransferase TCS1 (Q9FZN8; physiological direction left-to-right; experimental; PMID:10984041, PMID:16333668, PMID:26773541, PMID:30303011)
- Camellia sinensis var. assamica (Assam tea) (Thea assamica): CS, 3,7-dimethylxanthine N-methyltransferase TCS1 (A0A6C0WW38; physiological direction left-to-right; experimental; PMID:32193380)
- Camellia taliensis (Wild tea) (Thea taliensis): TCS1D, Caffeine synthase 1 (A0A0S2PMA8; physiological direction left-to-right; experimental; PMID:26773541)
- Coffea arabica (Arabian coffee): DXMT1, 3,7-dimethylxanthine N-methyltransferase 1 (Q8H0D2; physiological direction left-to-right; experimental; PMID:12746542); DXMT2, 3,7-dimethylxanthine N-methyltransferase 2 (Q8H0D3; physiological direction left-to-right; experimental; PMID:12527364)
- Coffea canephora (Robusta coffee): DXMT, 3,7-dimethylxanthine N-methyltransferase (A4GE70; physiological direction left-to-right; experimental; PMID:17434991)

Literature: PMID:10984041, PMID:12527364, PMID:12746542, PMID:10364410
